A human disease entry

Pathogens
- Basidiobolus ranarum
- Conidiobolus coronatus
- Conidiobolus incongruus

This disease is Entomophthoramycosis.
KEGG disease H02032
Category: Infectious disease

The class Zygomycetes is divided into two orders, Mucorales and Entomophthorales. These two orders produce dramatically different infections. Genera from the order Mucorales cause an angioinvasive infection called mucormycosis. Genera from the order Entomophthorales produce a chronic subcutaneous infection called entomophthoramycosis in immunocompetent patients.

Parent group
- Zygomycosis

Classification
- Infectious diseases > Mycosis > Infections caused by other fungi
- Human diseases in ICD-11 classification > 01 Certain infectious or parasitic diseases > Mycoses > 1F21  Basidiobolomycosis
- Human diseases in ICD-11 classification > 01 Certain infectious or parasitic diseases > Mycoses > 1F26  Conidiobolomycosis

Cross-references
- ICD-11: 1F21 1F26
- ICD-10: B46
- MeSH: D020096

References
- Mendoza L et al. Human Fungal Pathogens of Mucorales and Entomophthorales. Cold Spring Harb Perspect Med 5:a019562 (2014) doi:10.1101/cshperspect.a019562
- Prabhu RM and Patel R. Mucormycosis and entomophthoramycosis: a review of the clinical manifestations, diagnosis and treatment. Clin Microbiol Infect 10 Suppl 1:31-47 (2004) doi:10.1111/j.1470-9465.2004.00843.x
